Pathway figure: Signaling pathway regarding the cell cycle regulation in human bladder transitional carcinoma/BFTC-905 cells after stimulated by LSS
Paper: Fluid Shear Stress Induces Cell Cycle Arrest in Human Urinary Bladder Transitional Cell Carcinoma Through Bone Morphogenetic Protein Receptor-Smad1/5 Pathway. Yu-Hsiang Lee, et al. Cell Mol Bioeng. 2018 Jun;11(3):185-195. PMC6816781, Figure 6
Possible Homo sapiens genes, matched automatically to the figure's text: LSS, SMAD5, SMAD1, CCND1, CDK4, CDK6, WEE1, CCNE1, CDK2, CDK1, CCNA2

Caption: Schematic diagram of the signaling pathway regarding the cell cycle regulation in human bladder transitional carcinoma/BFTC-905 cells after stimulated by LSS. ↑ and ↓ denote up- and down-regulation of the protein induced by LSS. ⊥ represents an inhibitory effect on cyclin–CDK interaction. The block with black background indicates that the molecule is not involved in the mechanism of LSS-induced cell cycle arrest.
